2,4,5-Trichlorophenoxyacetic Acid
Mus musculus, Comparative Toxicogenomics Database, MeSH D015085

2,4,5-Trichlorophenoxyacetic Acid results in decreased expression of mRNA:
- Acap3, Acer2, Alpi, Capn6, Clca4a, Far1, Fkbp5, Fmo2, G0s2, Gde1, Gfra1, Git2, Got1, Gpm6a, Gpr85, Hapln1, Hmox1, Hspa8, Hspb1, Hsph1, Il1r1, Limch1, Lpar4, Lpin1, Mt1, Mt4, Ndrg4, Nherf4, Nip7, Nrg4, Oas1a, Ogn, Pfkp, Plin4, Por, Ppfibp1, Ppp1r3a, Ppp1r3g, Prr9, Ptp4a1, Retreg1, Rprd1a, Saa1, Selenop, Sema3c, Slc25a32, Slc6a15, Tacc2, Tbc1d8, Tcea2, Tom1l2, Tril, Usp2, Vamp1, Vcam1 (PMID 18579281)

2,4,5-Trichlorophenoxyacetic Acid results in increased expression of mRNA:
- Abca7, Adgrb2, Adh4, Arhgap32, Arsg, Basp1, C1qtnf4, Cacnb3, Camk1d, Cdh1, Cirbp, Ckm, Col15a1, Cyp7b1, Ddc, Eepd1, Gbf1, Gbp9, Gmppb, Gpr12, Hsd3b5, Ido2, Ifi47, Ihh, Ikbke, Insc, Klf5, Lmcd1, Lrtm1, Matk, Mpdz, Mvd, Mybph, Or5b99, Prok1, Sgk2, Slc24a2, Slc66a1, Snx7, Spon2, Srebf1, Svil, Thra, Trib3, Tsc22d1, Ugt2a3, Veph1, Wars2 (PMID 18579281)
- Abcb4 (PMID 9210621)
- Abcc2 (PMID 10377250)
- Gclc (PMID 16426233)

2,4,5-Trichlorophenoxyacetic Acid results in increased expression of protein:
- Abcc2 (PMID 10377250)

2,4,5-Trichlorophenoxyacetic Acid results in increased activity of protein:
- Ephx1 (PMID 3032197)

2,4,5-Trichlorophenoxyacetic Acid results in increased expression of:
- Gclc (PMID 10377250)

Interactions in context:
- Alpha-Amanitin inhibits the reaction [2,4,5-Trichlorophenoxyacetic Acid results in increased expression of ABCC2 mRNA] (PMID 10377250)
- 2,4,5-Trichlorophenoxyacetic Acid results in increased expression of and results in increased activity of EPHX2 protein (PMID 3032197)

Effects on cell and tissue processes:
- 2,4,5-Trichlorophenoxyacetic Acid results in decreased cytoplasmic microtubule organization, in 3T3 Cells (PMID 3806697)
- 2,4,5-Trichlorophenoxyacetic Acid results in decreased DNA biosynthetic process, in 3T3 Cells (PMID 3806697)
- [2,4-Dichlorophenoxyacetic Acid co-treated with 2,4,5-Trichlorophenoxyacetic Acid] results in decreased DNA biosynthetic process, in 3T3 Cells (PMID 3806697)
- 2,4,5-Trichlorophenoxyacetic Acid results in increased glutathione biosynthetic process, in Hepatocytes (PMID 10377250)
- 2,4,5-Trichlorophenoxyacetic Acid results in increased glutathione biosynthetic process, in Bile Ducts (PMID 10377250)
- [2,4-Dichlorophenoxyacetic Acid co-treated with 2,4,5-Trichlorophenoxyacetic Acid] results in decreased microtubule cytoskeleton organization, in 3T3 Cells (PMID 3806697)
